Organism: Homo sapiens

Regulation collected from pathway and interaction resources:
PEX6 (Peroxisomal ATPase PEX6) activates [this gene product] [HINT, HPRD, Lit-BM-17, SIGNOR; PMID 9588209, 9671729, 12717447]
ATM (Serine-protein kinase ATM) acts on [this gene product] [SPIKE; PMID 17525332]
AR (Androgen receptor) regulates transcription of [this gene product] [HTRIdb; PMID 20610535]
Binding partners, no direction known: PEX26 [HINT, SPIKE; PMID 12717447, 16257970, 17145710]

Intercellular roles and location: intracellular

Target: PEX1
Identifier: O43933
Protein name: Peroxisomal ATPase PEX1